Anthocyanin biosynthesis in Eustoma russellianum (Showy prairie gentian) (Eustoma grandiflorum)

Class: Pigment biosynthesis

Member: Flavonoid 3',5'-hydroxylase, gene CYP75A5, UniProt Q96418, EC 1.14.14.81
  a 3',5'-unsubstituted flavanone + 2 reduced [NADPH--hemoprotein reductase] + 2 O2 => a 3',5'-dihydroxyflavanone + 2 oxidized [NADPH--hemoprotein reductase] + 2 H2O + 2 H(+) [RHEA:55448]
  a 3',5'-unsubstituted flavanone + reduced [NADPH--hemoprotein reductase] + O2 => a 3'-hydroxy,5'-unsubstituted flavanone + oxidized [NADPH--hemoprotein reductase] + H2O + H(+) [RHEA:10592]
  a 3'-hydroxy,5'-unsubstituted flavanone + reduced [NADPH--hemoprotein reductase] + O2 => a 3',5'-dihydroxyflavanone + oxidized [NADPH--hemoprotein reductase] + H2O + H(+) [RHEA:18797]
  (2S)-naringenin + 2 reduced [NADPH--hemoprotein reductase] + 2 O2 => (2S)-dihydrotricetin + 2 oxidized [NADPH--hemoprotein reductase] + 2 H2O + 2 H(+) [RHEA:61104]
  (2S)-naringenin + reduced [NADPH--hemoprotein reductase] + O2 => (S)-eriodictyol + oxidized [NADPH--hemoprotein reductase] + H2O + H(+) [RHEA:61096]
  (S)-eriodictyol + reduced [NADPH--hemoprotein reductase] + O2 => (2S)-dihydrotricetin + oxidized [NADPH--hemoprotein reductase] + H2O + H(+) [RHEA:61100]
  apigenin + reduced [NADPH--hemoprotein reductase] + O2 => luteolin + oxidized [NADPH--hemoprotein reductase] + H2O + H(+) [RHEA:79895]
  luteolin + reduced [NADPH--hemoprotein reductase] + O2 => tricetin + oxidized [NADPH--hemoprotein reductase] + H2O + H(+) [RHEA:86495]
  (2R,3R)-dihydrokaempferol + 2 reduced [NADPH--hemoprotein reductase] + 2 O2 => (2R,3R)-dihydromyricetin + 2 oxidized [NADPH--hemoprotein reductase] + 2 H2O + 2 H(+) [RHEA:61108]
  (2R,3R)-dihydrokaempferol + reduced [NADPH--hemoprotein reductase] + O2 => (2R,3R)-dihydroquercetin + oxidized [NADPH--hemoprotein reductase] + H2O + H(+) [RHEA:61112]
  (2R,3R)-dihydroquercetin + reduced [NADPH--hemoprotein reductase] + O2 => (2R,3R)-dihydromyricetin + oxidized [NADPH--hemoprotein reductase] + H2O + H(+) [RHEA:61116]
  kaempferol + 2 reduced [NADPH--hemoprotein reductase] + 2 O2 => myricetin + 2 oxidized [NADPH--hemoprotein reductase] + 2 H2O + 2 H(+) [RHEA:61120]
  kaempferol + reduced [NADPH--hemoprotein reductase] + O2 => quercetin + oxidized [NADPH--hemoprotein reductase] + H2O + H(+) [RHEA:61124]
  quercetin + reduced [NADPH--hemoprotein reductase] + O2 => myricetin + oxidized [NADPH--hemoprotein reductase] + H2O + H(+) [RHEA:61128]
  Cofactors: heme
  Function: Flavonoid 3',5'-hydroxylase involved in the biosynthesis of 3',5'-hydroxylated anthocyanins, which are generally required for blue or purple flowers. Catalyzes the 3'- and 5'-hydroxylation of flavanones, flavones, dihydroflavonols and flavonols. Converts narigenin to dihydrotricetin (pentahydroxyflavanone), apigenin to tricetin, dihydrokaempferol to dihydromyricetin and kaempferol to myricetin, via the 3'-hydroxylated intermediates eriodictyol, luteolin, dihydroquercetin, and quercetin, respectively.
Member: Flavonoid 3',5'-hydroxylase, gene CYP75A7, UniProt O04790, EC 1.14.14.81
  a 3',5'-unsubstituted flavanone + 2 reduced [NADPH--hemoprotein reductase] + 2 O2 => a 3',5'-dihydroxyflavanone + 2 oxidized [NADPH--hemoprotein reductase] + 2 H2O + 2 H(+) [RHEA:55448] PMID:10567704
  a 3',5'-unsubstituted flavanone + reduced [NADPH--hemoprotein reductase] + O2 => a 3'-hydroxy,5'-unsubstituted flavanone + oxidized [NADPH--hemoprotein reductase] + H2O + H(+) [RHEA:10592] PMID:10567704
  a 3'-hydroxy,5'-unsubstituted flavanone + reduced [NADPH--hemoprotein reductase] + O2 => a 3',5'-dihydroxyflavanone + oxidized [NADPH--hemoprotein reductase] + H2O + H(+) [RHEA:18797] PMID:10567704
  (2S)-naringenin + 2 reduced [NADPH--hemoprotein reductase] + 2 O2 => (2S)-dihydrotricetin + 2 oxidized [NADPH--hemoprotein reductase] + 2 H2O + 2 H(+) [RHEA:61104] PMID:10567704
  (2S)-naringenin + reduced [NADPH--hemoprotein reductase] + O2 => (S)-eriodictyol + oxidized [NADPH--hemoprotein reductase] + H2O + H(+) [RHEA:61096] PMID:10567704
  (S)-eriodictyol + reduced [NADPH--hemoprotein reductase] + O2 => (2S)-dihydrotricetin + oxidized [NADPH--hemoprotein reductase] + H2O + H(+) [RHEA:61100] PMID:10567704
  (2R,3R)-dihydrokaempferol + 2 reduced [NADPH--hemoprotein reductase] + 2 O2 => (2R,3R)-dihydromyricetin + 2 oxidized [NADPH--hemoprotein reductase] + 2 H2O + 2 H(+) [RHEA:61108] PMID:10567704
  (2R,3R)-dihydrokaempferol + reduced [NADPH--hemoprotein reductase] + O2 => (2R,3R)-dihydroquercetin + oxidized [NADPH--hemoprotein reductase] + H2O + H(+) [RHEA:61112] PMID:10567704
  (2R,3R)-dihydroquercetin + reduced [NADPH--hemoprotein reductase] + O2 => (2R,3R)-dihydromyricetin + oxidized [NADPH--hemoprotein reductase] + H2O + H(+) [RHEA:61116] PMID:10567704
  Cofactors: heme
  Function: Flavonoid 3',5'-hydroxylase involved in the biosynthesis of 3',5'-hydroxylated anthocyanins, which are generally required for blue or purple flowers (PubMed:10567704). Catalyzes the 3'- and 5'-hydroxylation of flavanones, flavones, dihydroflavonols and flavonols. Liekly converts narigenin to dihydrotricetin (pentahydroxyflavanone) and dihydrokaempferol to dihydromyricetin, via the 3'-hydroxylated intermediates eriodictyol and dihydroquercetin, respectively (Probable).
  Evidence for the pathway: experimental (PMID:10567704)
